Celsior
Homo sapiens, Comparative Toxicogenomics Database, MeSH C088453

Celsior results in decreased expression of mRNA:
- CYP1A1, CYP1A2, CYP2A6, CYP2B6, CYP2C19, CYP2C9, CYP2D6, CYP2E1, CYP3A4, CYP3A5 (PMID 15448115)

Celsior results in decreased activity of protein:
- CYP1A2, CYP2A6, CYP2C19, CYP2C9, CYP2E1, CYP3A4 (PMID 15448115)

Interactions in context:
- [Celsior co-treated with Methylcholanthrene] results in increased expression of CYP1A1 mRNA (PMID 15448115)
- [Celsior co-treated with Methylcholanthrene] results in increased expression of CYP1A2 mRNA (PMID 15448115)
- [Celsior co-treated with Phenobarbital] results in increased expression of CYP2A6 mRNA (PMID 15448115)
- [Celsior co-treated with Phenobarbital] results in increased expression of CYP2B6 mRNA (PMID 15448115)
- [Celsior co-treated with Phenobarbital] results in increased expression of CYP3A4 mRNA (PMID 15448115)
